Organism: Escherichia coli K-12 MG1655

## Pathways
phospholipid biosynthesis CDP-DG(10:0/12:0) (PW001746); phospholipid biosynthesis CDP-DG(10:0/12:0) II (PW001818); phospholipid biosynthesis CDP-DG(10:0/12:0) III (PW001819); phospholipid biosynthesis CDP-DG(10:0/12:0) IV (PW001820); phospholipid biosynthesis CDP-DG(10:0/14:0) (PW001747); phospholipid biosynthesis CDP-DG(10:0/14:0) II (PW001821); phospholipid biosynthesis CDP-DG(10:0/14:0) III (PW001822); phospholipid biosynthesis CDP-DG(10:0/14:0) IV (PW001823); phospholipid biosynthesis CDP-DG(10:0/15:0) (PW001749); phospholipid biosynthesis CDP-DG(10:0/15:0) II (PW001826); phospholipid biosynthesis CDP-DG(10:0/15:0) III (PW001825); phospholipid biosynthesis CDP-DG(10:0/16:0) (PW001750); phospholipid biosynthesis CDP-DG(10:0/16:0) II (PW001827); phospholipid biosynthesis CDP-DG(10:0/16:1(9Z)) (PW001752); phospholipid biosynthesis CDP-DG(10:0/16:1(9Z)) II (PW001828); phospholipid biosynthesis CDP-DG(10:0/18:0) (PW001754); phospholipid biosynthesis CDP-DG(10:0/18:0) III (PW001833); phospholipid biosynthesis CDP-DG(10:0/18:1(9Z)) (PW001756); phospholipid biosynthesis CDP-DG(10:0/19:1(9Z)) (PW001763); phospholipid biosynthesis CDP-DG(10:0/19:1(9Z)) II (PW001829); phospholipid biosynthesis CDP-DG(10:0/19:1(9Z)) III (PW001830); phospholipid biosynthesis CDP-DG(10:0/19:1(9Z)) IV (PW001831); phospholipid biosynthesis CDP-DG(10:0/19:1(9Z)) V (PW001832); phospholipid biosynthesis CDP-DG(12:0/10:0) (PW001764); phospholipid biosynthesis CDP-DG(12:0/10:0) II (PW001834); phospholipid biosynthesis CDP-DG(12:0/10:0) III (PW001835); phospholipid biosynthesis CDP-DG(12:0/10:0) IV (PW001844); phospholipid biosynthesis CDP-DG(12:0/14:0) (PW001768); phospholipid biosynthesis CDP-DG(12:0/14:0) II (PW001836); phospholipid biosynthesis CDP-DG(12:0/14:0) III (PW001837); phospholipid biosynthesis CDP-DG(12:0/14:0) IV (PW001840); phospholipid biosynthesis CDP-DG(12:0/15:0) (PW001769); phospholipid biosynthesis CDP-DG(12:0/15:0) II (PW001838); phospholipid biosynthesis CDP-DG(12:0/15:0) III (PW001839); phospholipid biosynthesis CDP-DG(12:0/16:0) (PW001771); phospholipid biosynthesis CDP-DG(12:0/16:0) II (PW001841); phospholipid biosynthesis CDP-DG(12:0/16:1(9Z)) (PW001773); phospholipid biosynthesis CDP-DG(12:0/16:1(9Z)) II (PW001842); phospholipid biosynthesis CDP-DG(12:0/18:0) (PW001775); phospholipid biosynthesis CDP-DG(12:0/18:1(9Z)) (PW001777); phospholipid biosynthesis CDP-DG(12:0/18:1(9Z)) II (PW001843); phospholipid biosynthesis CDP-DG(12:0/19:1(9Z)) (PW001778); phospholipid biosynthesis CDP-DG(12:0/19:1(9Z)) II (PW001848); phospholipid biosynthesis CDP-DG(12:0/19:1(9Z)) III (PW001847); phospholipid biosynthesis CDP-DG(12:0/19:1(9Z)) IV (PW001846); phospholipid biosynthesis CDP-DG(12:0/19:1(9Z)) V (PW001845); phospholipid biosynthesis CDP-DG(14:0/10:0) (PW001793); phospholipid biosynthesis CDP-DG(14:0/10:0) II (PW001852); phospholipid biosynthesis CDP-DG(14:0/10:0) III (PW001851); phospholipid biosynthesis CDP-DG(14:0/10:0) IV (PW001850); phospholipid biosynthesis CDP-DG(14:0/12:0) (PW001794); phospholipid biosynthesis CDP-DG(14:0/12:0) II (PW001855); phospholipid biosynthesis CDP-DG(14:0/12:0) III (PW001854); phospholipid biosynthesis CDP-DG(14:0/12:0) IV (PW001853); phospholipid biosynthesis CDP-DG(14:0/15:0) (PW001795); phospholipid biosynthesis CDP-DG(14:0/15:0) II (PW001857); phospholipid biosynthesis CDP-DG(14:0/19:1(9Z)) (PW001804); phospholipid biosynthesis CDP-DG(14:0/19:1(9Z)) II (PW001858); phospholipid biosynthesis CDP-DG(15:0/10:0) (PW001805); phospholipid biosynthesis CDP-DG(15:0/10:0) II (PW001859); phospholipid biosynthesis CDP-DG(15:0/12:0) (PW001806); phospholipid biosynthesis CDP-DG(15:0/12:0) II (PW001861); phospholipid biosynthesis CDP-DG(15:0/12:0) III (PW001862); phospholipid biosynthesis CDP-DG(16:0/10:0) (PW001814); phospholipid biosynthesis CL(14:0/15:0cyclo/14:0/17:0cycw7c) (PW001029); phospholipid biosynthesis CL(14:0/16:0/14:0/14:0) (PW001031); phospholipid biosynthesis CL(14:0/16:0/14:0/16:0) (PW001032); phospholipid biosynthesis CL(14:0/16:0/14:0/16:1(9Z)) (PW001871); phospholipid biosynthesis CL(14:0/16:0/14:0/18:1(9Z)) (PW001033); phospholipid biosynthesis CL(14:0/16:0/14:0/19:0cycv8c) (PW001035); phospholipid biosynthesis CL(14:0/16:0/16:1(9Z)/14:0) (PW001036); phospholipid biosynthesis CL(14:0/16:0/18:1(9Z)/14:0) (PW001037); phospholipid biosynthesis CL(14:0/16:0/19:0cycv8c/14:0) (PW001038); phospholipid biosynthesis CL(14:0/16:1(9Z)/14:0/16:1(9Z)) (PW001039); phospholipid biosynthesis CL(14:0/16:1(9Z)/14:0/18:1(9Z)) (PW001040); phospholipid biosynthesis CL(14:0/16:1(9Z)/14:0/19:0cycv8c) (PW001041); phospholipid biosynthesis CL(14:0/16:1(9Z)/18:1(9Z)/14:0) (PW001042); phospholipid biosynthesis CL(14:0/16:1(9Z)/19:0cycv8c/14:0) (PW001043); phospholipid biosynthesis CL(14:0/18:1(9Z)/14:0/14:0) (PW001044); phospholipid biosynthesis CL(14:0/18:1(9Z)/14:0/17:0cycw7c) (PW001045); phospholipid biosynthesis CL(14:0/18:1(9Z)/14:0/18:1(9Z)) (PW001046); phospholipid biosynthesis CL(14:0/18:1(9Z)/14:0/19:0cycv8c) (PW001047); phospholipid biosynthesis CL(14:0/18:1(9Z)/17:0cycw7c/14:0) (PW001048); phospholipid biosynthesis CL(14:0/18:1(9Z)/19:0cycv8c/14:0) (PW001049); phospholipid biosynthesis CL(14:0/19:0cycv8c/14:0/17:0cycw7c) (PW001050); phospholipid biosynthesis CL(14:0/19:0cycv8c/14:0/19:0cycv8c) (PW001051); phospholipid biosynthesis CL(14:0/19:0cycv8c/17:0cycw7c/14:0) (PW001052); phospholipid biosynthesis CL(15:0cyclo/14:0/14:0/17:0cycw7c) (PW001053); phospholipid biosynthesis CL(15:0cyclo/14:0/16:1(9Z)/16:1(9Z)) (PW001054); phospholipid biosynthesis CL(15:0cyclo/14:0/17:0cycw7c/14:0) (PW001055); phospholipid biosynthesis CL(15:0cyclo/14:0/17:0cycw7c/17:0cycw7c) (PW001056); phospholipid biosynthesis CL(15:0cyclo/14:0/18:1(9Z)/18:1(9Z)) (PW001057); phospholipid biosynthesis CL(15:0cyclo/14:0/19:0cycv8c/19:0cycv8c) (PW001058); phospholipid biosynthesis CL(15:0cyclo/15:0cyclo/14:0/16:0) (PW001059); phospholipid biosynthesis CL(15:0cyclo/15:0cyclo/14:0/16:1(9Z)) (PW001060); phospholipid biosynthesis CL(15:0cyclo/15:0cyclo/14:0/18:1(9Z)) (PW001061); phospholipid biosynthesis CL(15:0cyclo/15:0cyclo/14:0/19:0cycv8c) (PW001062); phospholipid biosynthesis CL(15:0cyclo/15:0cyclo/16:0/14:0) (PW001066); phospholipid biosynthesis CL(15:0cyclo/15:0cyclo/16:0/16:1(9Z)) (PW001063); phospholipid biosynthesis CL(15:0cyclo/15:0cyclo/16:0/17:0cycw7c) (PW001067); phospholipid biosynthesis CL(15:0cyclo/15:0cyclo/16:0/18:1(9Z)) (PW001069); phospholipid biosynthesis CL(15:0cyclo/15:0cyclo/16:0/19:0cycv8c) (PW001070); phospholipid biosynthesis CL(15:0cyclo/15:0cyclo/16:1(9Z)/14:0) (PW001071); phospholipid biosynthesis CL(15:0cyclo/15:0cyclo/16:1(9Z)/16:0) (PW001072); phospholipid biosynthesis CL(15:0cyclo/15:0cyclo/16:1(9Z)/16:1(9Z)) (PW001068); phospholipid biosynthesis CL(15:0cyclo/15:0cyclo/16:1(9Z)/17:0cycw7c) (PW001073); phospholipid biosynthesis CL(15:0cyclo/15:0cyclo/16:1(9Z)/18:1(9Z)) (PW001074); phospholipid biosynthesis CL(15:0cyclo/15:0cyclo/16:1(9Z)/19:0cycv8c) (PW001075); phospholipid biosynthesis CL(15:0cyclo/15:0cyclo/17:0cycw7c/16:0) (PW001076); phospholipid biosynthesis CL(15:0cyclo/15:0cyclo/17:0cycw7c/16:1(9Z)) (PW001077); phospholipid biosynthesis CL(15:0cyclo/15:0cyclo/17:0cycw7c/17:0cycw7c) (PW001078); phospholipid biosynthesis CL(15:0cyclo/15:0cyclo/17:0cycw7c/18:1(9Z)) (PW001079); phospholipid biosynthesis CL(15:0cyclo/15:0cyclo/17:0cycw7c/19:0cycv8c) (PW001080); phospholipid biosynthesis CL(15:0cyclo/15:0cyclo/18:1(9Z)/14:0) (PW001081); phospholipid biosynthesis CL(15:0cyclo/15:0cyclo/18:1(9Z)/16:1(9Z)) (PW001083); phospholipid biosynthesis CL(15:0cyclo/15:0cyclo/18:1(9Z)/17:0cycw7c) (PW001084); phospholipid biosynthesis CL(15:0cyclo/15:0cyclo/18:1(9Z)/18:1(9Z)) (PW001085); phospholipid biosynthesis CL(15:0cyclo/15:0cyclo/18:1(9Z)/19:0cycv8c) (PW001086); phospholipid biosynthesis CL(15:0cyclo/15:0cyclo/19:0cycv8c/14:0) (PW001087); phospholipid biosynthesis CL(15:0cyclo/15:0cyclo/19:0cycv8c/15:0cyclo) (PW001088); phospholipid biosynthesis CL(15:0cyclo/15:0cyclo/19:0cycv8c/16:0) (PW001089); phospholipid biosynthesis CL(15:0cyclo/15:0cyclo/19:0cycv8c/16:1(9Z)) (PW001090); phospholipid biosynthesis CL(15:0cyclo/15:0cyclo/19:0cycv8c/17:0cycw7c) (PW001091); phospholipid biosynthesis CL(15:0cyclo/15:0cyclo/19:0cycv8c/18:1(9Z)) (PW001092); phospholipid biosynthesis CL(15:0cyclo/15:0cyclo/19:0cycv8c/19:0cycv8c) (PW001093); phospholipid biosynthesis CL(15:0cyclo/16:0/14:0/15:0cyclo) (PW001094); phospholipid biosynthesis CL(15:0cyclo/16:0/15:0cyclo/14:0) (PW001095); phospholipid biosynthesis CL(15:0cyclo/16:0/15:0cyclo/16:1(9Z)) (PW001096); phospholipid biosynthesis CL(15:0cyclo/16:0/15:0cyclo/17:0cycw7c) (PW001097); phospholipid biosynthesis CL(15:0cyclo/16:0/15:0cyclo/18:1(9Z)) (PW001098); phospholipid biosynthesis CL(15:0cyclo/16:0/15:0cyclo/19:0cycv8c) (PW001099); phospholipid biosynthesis CL(15:0cyclo/16:0/16:0/16:0) (PW001100); phospholipid biosynthesis CL(15:0cyclo/16:0/16:0/16:1(9Z)) (PW001102); phospholipid biosynthesis CL(15:0cyclo/16:0/16:0/17:0cycw7c) (PW001103); phospholipid biosynthesis CL(15:0cyclo/16:0/16:0/18:1(9Z)) (PW001104); phospholipid biosynthesis CL(15:0cyclo/16:0/16:0/19:0cycv8c) (PW001105); phospholipid biosynthesis CL(15:0cyclo/16:0/16:1(9Z)/15:0cyclo) (PW001107); phospholipid biosynthesis CL(15:0cyclo/16:0/16:1(9Z)/16:0) (PW001106); phospholipid biosynthesis CL(15:0cyclo/16:0/16:1(9Z)/16:1(9Z)) (PW001108); phospholipid biosynthesis CL(15:0cyclo/16:0/17:0cycw7c/15:0cyclo) (PW001101); phospholipid biosynthesis CL(15:0cyclo/16:0/17:0cycw7c/16:0) (PW001109); phospholipid biosynthesis CL(15:0cyclo/16:0/17:0cycw7c/17:0cycw7c) (PW001110); phospholipid biosynthesis CL(15:0cyclo/16:0/18:1(9Z)/15:0cyclo) (PW001111); phospholipid biosynthesis CL(15:0cyclo/16:0/18:1(9Z)/16:0) (PW001112); phospholipid biosynthesis CL(15:0cyclo/16:0/18:1(9Z)/18:1(9Z)) (PW001113); phospholipid biosynthesis CL(15:0cyclo/16:0/19:0cycv8c/16:0) (PW001115); phospholipid biosynthesis CL(15:0cyclo/16:0/19:0cycv8c/19:0cycv8c) (PW001116); phospholipid biosynthesis CL(15:0cyclo/16:1(9Z)/14:0/15:0cyclo) (PW001117); phospholipid biosynthesis CL(15:0cyclo/16:1(9Z)/14:0/16:1(9Z)) (PW001118); phospholipid biosynthesis CL(15:0cyclo/16:1(9Z)/15:0cyclo/14:0) (PW001119); phospholipid biosynthesis CL(15:0cyclo/16:1(9Z)/15:0cyclo/16:1(9Z)) (PW001120); phospholipid biosynthesis CL(15:0cyclo/16:1(9Z)/15:0cyclo/17:0cycw7c) (PW001121); phospholipid biosynthesis CL(15:0cyclo/16:1(9Z)/15:0cyclo/18:1(9Z)) (PW001122); phospholipid biosynthesis CL(15:0cyclo/16:1(9Z)/15:0cyclo/19:0cycv8c) (PW001123); phospholipid biosynthesis CL(15:0cyclo/16:1(9Z)/16:0/16:0) (PW001124); phospholipid biosynthesis CL(15:0cyclo/16:1(9Z)/16:0/16:1(9Z)) (PW001125); phospholipid biosynthesis CL(15:0cyclo/16:1(9Z)/16:1(9Z)/14:0) (PW001126); phospholipid biosynthesis CL(15:0cyclo/16:1(9Z)/16:1(9Z)/15:0cyclo) (PW001127); phospholipid biosynthesis CL(15:0cyclo/16:1(9Z)/16:1(9Z)/16:0) (PW001128); phospholipid biosynthesis CL(15:0cyclo/16:1(9Z)/16:1(9Z)/16:1(9Z)) (PW001129); phospholipid biosynthesis CL(15:0cyclo/16:1(9Z)/16:1(9Z)/17:0cycw7c) (PW001130); phospholipid biosynthesis CL(15:0cyclo/16:1(9Z)/16:1(9Z)/18:1(9Z)) (PW001131); phospholipid biosynthesis CL(15:0cyclo/16:1(9Z)/16:1(9Z)/19:0cycv8c) (PW001132); phospholipid biosynthesis CL(15:0cyclo/16:1(9Z)/17:0cycw7c/15:0cyclo) (PW001133); phospholipid biosynthesis CL(15:0cyclo/16:1(9Z)/17:0cycw7c/16:1(9Z)) (PW001134); phospholipid biosynthesis CL(15:0cyclo/16:1(9Z)/17:0cycw7c/17:0cycw7c) (PW001135); phospholipid biosynthesis CL(15:0cyclo/16:1(9Z)/18:1(9Z)/15:0cyclo) (PW001136); phospholipid biosynthesis CL(15:0cyclo/16:1(9Z)/18:1(9Z)/16:1(9Z)) (PW001137); phospholipid biosynthesis CL(15:0cyclo/16:1(9Z)/18:1(9Z)/18:1(9Z)) (PW001138); phospholipid biosynthesis CL(15:0cyclo/16:1(9Z)/19:0cycv8c/15:0cyclo) (PW001139); phospholipid biosynthesis CL(15:0cyclo/16:1(9Z)/19:0cycv8c/16:1(9Z)) (PW001140); phospholipid biosynthesis CL(15:0cyclo/16:1(9Z)/19:0cycv8c/19:0cycv8c) (PW001141); phospholipid biosynthesis CL(15:0cyclo/17:0cycw7c/14:0/14:0) (PW001142); phospholipid biosynthesis CL(15:0cyclo/17:0cycw7c/14:0/17:0cycw7c) (PW001143); phospholipid biosynthesis CL(15:0cyclo/17:0cycw7c/15:0cyclo/17:0cycw7c) (PW001144); phospholipid biosynthesis CL(15:0cyclo/17:0cycw7c/16:0/16:0) (PW001145); phospholipid biosynthesis CL(15:0cyclo/17:0cycw7c/16:0/17:0cycw7c) (PW001146); phospholipid biosynthesis CL(15:0cyclo/17:0cycw7c/16:1(9Z)/16:1(9Z)) (PW001147); phospholipid biosynthesis CL(15:0cyclo/17:0cycw7c/16:1(9Z)/17:0cycw7c) (PW001148); phospholipid biosynthesis CL(15:0cyclo/17:0cycw7c/17:0cycw7c)/16:0) (PW001151); phospholipid biosynthesis CL(15:0cyclo/17:0cycw7c/17:0cycw7c/14:0) (PW001149); phospholipid biosynthesis CL(15:0cyclo/17:0cycw7c/17:0cycw7c/15:0cyclo) (PW001150); phospholipid biosynthesis CL(15:0cyclo/17:0cycw7c/17:0cycw7c/16:1(9Z)) (PW001152); phospholipid biosynthesis CL(15:0cyclo/17:0cycw7c/17:0cycw7c/17:0cycw7c) (PW001153); phospholipid biosynthesis CL(15:0cyclo/17:0cycw7c/17:0cycw7c/18:1(9Z)) (PW001154); phospholipid biosynthesis CL(15:0cyclo/17:0cycw7c/17:0cycw7c/19:0cycv8c) (PW001155); phospholipid biosynthesis CL(15:0cyclo/17:0cycw7c/18:1(9Z)/17:0cycw7c) (PW001156); phospholipid biosynthesis CL(15:0cyclo/17:0cycw7c/18:1(9Z)/18:1(9Z)) (PW001157); phospholipid biosynthesis CL(15:0cyclo/17:0cycw7c/19:0cycv8c/17:0cycw7c) (PW001158); phospholipid biosynthesis CL(15:0cyclo/18:1(9Z)/14:0/15:0cyclo) (PW001159); phospholipid biosynthesis CL(15:0cyclo/18:1(9Z)/14:0/18:1(9Z)) (PW001160); phospholipid biosynthesis CL(15:0cyclo/18:1(9Z)/15:0cyclo/14:0) (PW001161); phospholipid biosynthesis CL(15:0cyclo/18:1(9Z)/15:0cyclo/17:0cycw7c) (PW001162); phospholipid biosynthesis CL(15:0cyclo/18:1(9Z)/15:0cyclo/18:1(9Z)) (PW001163); phospholipid biosynthesis CL(15:0cyclo/18:1(9Z)/15:0cyclo/19:0cycv8c) (PW001164); phospholipid biosynthesis CL(15:0cyclo/18:1(9Z)/16:0/16:0) (PW001165); phospholipid biosynthesis CL(15:0cyclo/18:1(9Z)/16:0/18:1(9Z)) (PW001166); phospholipid biosynthesis CL(15:0cyclo/18:1(9Z)/16:1(9Z)/16:1(9Z)) (PW001167); phospholipid biosynthesis CL(15:0cyclo/18:1(9Z)/16:1(9Z)/18:1(9Z)) (PW001168); phospholipid biosynthesis CL(15:0cyclo/18:1(9Z)/17:0cycw7c/15:0cyclo) (PW001169); phospholipid biosynthesis CL(15:0cyclo/18:1(9Z)/17:0cycw7c/17:0cycw7c) (PW001170); phospholipid biosynthesis CL(15:0cyclo/18:1(9Z)/17:0cycw7c/18:1(9Z)) (PW001171); phospholipid biosynthesis CL(15:0cyclo/18:1(9Z)/18:1(9Z)/14:0) (PW001172); phospholipid biosynthesis CL(15:0cyclo/18:1(9Z)/18:1(9Z)/15:0cyclo) (PW001173); phospholipid biosynthesis CL(15:0cyclo/18:1(9Z)/18:1(9Z)/16:0) (PW001174); phospholipid biosynthesis CL(15:0cyclo/18:1(9Z)/18:1(9Z)/16:1(9Z)) (PW001175); phospholipid biosynthesis CL(15:0cyclo/18:1(9Z)/18:1(9Z)/17:0cycw7c) (PW001176); phospholipid biosynthesis CL(15:0cyclo/18:1(9Z)/18:1(9Z)/18:1(9Z)) (PW001177); phospholipid biosynthesis CL(15:0cyclo/18:1(9Z)/18:1(9Z)/19:0cycv8c) (PW001178); phospholipid biosynthesis CL(15:0cyclo/18:1(9Z)/19:0cycv8c/15:0cyclo) (PW001179); phospholipid biosynthesis CL(15:0cyclo/18:1(9Z)/19:0cycv8c/18:1(9Z)) (PW001180); phospholipid biosynthesis CL(15:0cyclo/18:1(9Z)/19:0cycv8c/19:0cycv8c) (PW001181); phospholipid biosynthesis CL(15:0cyclo/19:0cycv8c/14:0/15:0cyclo) (PW001182); phospholipid biosynthesis CL(15:0cyclo/19:0cycv8c/14:0/19:0cycv8c) (PW001183); phospholipid biosynthesis CL(15:0cyclo/19:0cycv8c/15:0cyclo/14:0) (PW001184); phospholipid biosynthesis CL(15:0cyclo/19:0cycv8c/15:0cyclo/17:0cycw7c) (PW001187); phospholipid biosynthesis CL(15:0cyclo/19:0cycv8c/15:0cyclo/19:0cycv8c) (PW001188); phospholipid biosynthesis CL(15:0cyclo/19:0cycv8c/16:0/16:0) (PW001189); phospholipid biosynthesis CL(15:0cyclo/19:0cycv8c/16:0/19:0cycv8c) (PW001190); phospholipid biosynthesis CL(15:0cyclo/19:0cycv8c/16:1(9Z)/16:1(9Z)) (PW001191); phospholipid biosynthesis CL(15:0cyclo/19:0cycv8c/16:1(9Z)/19:0cycv8c) (PW001192); phospholipid biosynthesis CL(15:0cyclo/19:0cycv8c/17:0cycw7c/15:0cyclo) (PW001193); phospholipid biosynthesis CL(15:0cyclo/19:0cycv8c/17:0cycw7c/17:0cycw7c) (PW001195); phospholipid biosynthesis CL(15:0cyclo/19:0cycv8c/18:1(9Z)/18:1(9Z)) (PW001196); phospholipid biosynthesis CL(15:0cyclo/19:0cycv8c/18:1(9Z)/19:0cycv8c) (PW001197); phospholipid biosynthesis CL(15:0cyclo/19:0cycv8c/19:0cycv8c/14:0) (PW001198); phospholipid biosynthesis CL(15:0cyclo/19:0cycv8c/19:0cycv8c/15:0cyclo) (PW001199); phospholipid biosynthesis CL(15:0cyclo/19:0cycv8c/19:0cycv8c/16:0) (PW001200); phospholipid biosynthesis CL(15:0cyclo/19:0cycv8c/19:0cycv8c/16:1(9Z)) (PW001201); phospholipid biosynthesis CL(15:0cyclo/19:0cycv8c/19:0cycv8c/18:1(9Z)) (PW001202); phospholipid biosynthesis CL(15:0cyclo/19:0cycv8c/19:0cycv8c/19:0cycv8c) (PW001203); phospholipid biosynthesis CL(16:0/14:0/14:0/14:0) (PW001204); phospholipid biosynthesis CL(16:0/14:0/14:0/16:0) (PW001205); phospholipid biosynthesis CL(16:0/14:0/14:0/16:1(9Z)) (PW001206); phospholipid biosynthesis CL(16:0/14:0/14:0/18:1(9Z)) (PW001207); phospholipid biosynthesis CL(16:0/14:0/14:0/19:0cycv8c) (PW001208); phospholipid biosynthesis CL(16:0/14:0/16:0/14:0) (PW001209); phospholipid biosynthesis CL(16:0/14:0/16:1(9Z)/14:0) (PW001213); phospholipid biosynthesis CL(16:0/14:0/16:1(9Z)/16:1(9Z)) (PW001214); phospholipid biosynthesis CL(16:0/14:0/17:0cycw7c/17:0cycw7c) (PW001215); phospholipid biosynthesis CL(16:0/14:0/18:1(9Z)/14:0) (PW001216); phospholipid biosynthesis CL(16:0/14:0/18:1(9Z)/18:1(9Z)) (PW001217); phospholipid biosynthesis CL(16:0/14:0/19:0cycv8c/14:0) (PW001218); phospholipid biosynthesis CL(16:0/14:0/19:0cycv8c/19:0cycv8c) (PW001219); phospholipid biosynthesis CL(16:0/15:0cyclo/14:0/15:0cyclo) (PW001220); phospholipid biosynthesis CL(16:0/15:0cyclo/15:0cyclo/14:0) (PW001221); phospholipid biosynthesis CL(16:0/15:0cyclo/15:0cyclo/16:1(9Z)) (PW001222); phospholipid biosynthesis CL(16:0/15:0cyclo/15:0cyclo/17:0cycw7c) (PW001223); phospholipid biosynthesis CL(16:0/15:0cyclo/15:0cyclo/18:1(9Z)) (PW001224); phospholipid biosynthesis CL(16:0/15:0cyclo/15:0cyclo/19:0cycv8c) (PW001225); phospholipid biosynthesis CL(16:0/15:0cyclo/16:0/16:0) (PW001226); phospholipid biosynthesis CL(16:0/15:0cyclo/16:0/16:1(9Z)) (PW001227); phospholipid biosynthesis CL(16:0/15:0cyclo/16:0/17:0cycw7c) (PW001228); phospholipid biosynthesis CL(16:0/15:0cyclo/16:0/18:1(9Z)) (PW001229); phospholipid biosynthesis CL(16:0/15:0cyclo/16:0/19:0cycv8c) (PW001230); phospholipid biosynthesis CL(16:0/15:0cyclo/16:1(9Z)/15:0cyclo) (PW001231); phospholipid biosynthesis CL(16:0/15:0cyclo/16:1(9Z)/16:0) (PW001232); phospholipid biosynthesis CL(16:0/15:0cyclo/16:1(9Z)/16:1(9Z)) (PW001235); phospholipid biosynthesis CL(16:0/15:0cyclo/17:0cycw7c/15:0cyclo) (PW001236); phospholipid biosynthesis CL(16:0/15:0cyclo/17:0cycw7c/16:0) (PW001237); phospholipid biosynthesis CL(16:0/15:0cyclo/17:0cycw7c/17:0cycw7c) (PW001238); phospholipid biosynthesis CL(16:0/15:0cyclo/18:1(9Z)/15:0cyclo) (PW001239); phospholipid biosynthesis CL(16:0/15:0cyclo/18:1(9Z)/16:0) (PW001242); phospholipid biosynthesis CL(16:0/15:0cyclo/18:1(9Z)/18:1(9Z)) (PW001243); phospholipid biosynthesis CL(16:0/15:0cyclo/19:0cycv8c/15:0cyclo) (PW001245); phospholipid biosynthesis CL(16:0/15:0cyclo/19:0cycv8c/16:0) (PW001246); phospholipid biosynthesis CL(16:0/15:0cyclo/19:0cycv8c/19:0cycv8c) (PW001247); phospholipid biosynthesis CL(16:0/16:0/14:0/14:0) (PW001250); phospholipid biosynthesis CL(16:0/16:0/14:0/16:1(9Z)) (PW001252); phospholipid biosynthesis CL(16:0/16:0/14:0/17:0cycw7c) (PW001254); phospholipid biosynthesis CL(16:0/16:0/14:0/18:1(9Z)) (PW001255); phospholipid biosynthesis CL(16:0/16:0/14:0/19:0cycv8c) (PW001256); phospholipid biosynthesis CL(16:0/16:0/16:0/17:0cycw7c) (PW001257); phospholipid biosynthesis CL(16:0/16:0/16:0/18:1(9Z)) (PW001258); phospholipid biosynthesis CL(16:0/16:0/16:0/19:0cycv8c) (PW001259); phospholipid biosynthesis CL(16:0/16:0/16:1(9Z)/14:0) (PW001260); phospholipid biosynthesis CL(16:0/16:0/16:1(9Z)/15:0cyclo) (PW001261); phospholipid biosynthesis CL(16:0/16:0/16:1(9Z)/16:0) (PW001264); phospholipid biosynthesis CL(16:0/16:0/16:1(9Z)/16:1(9Z)) (PW001265); phospholipid biosynthesis CL(16:0/16:0/16:1(9Z)/17:0cycw7c) (PW001267)

Protein: CDP-diacylglycerol--serine O-phosphatidyltransferase (pssA, b2585, UniProt P23830); also called Phosphatidylserine synthase (part 2 of 3)